Metabolic reprogramming is involved in malignant transformation of prostatic cells
Androgen Receptor Signaling and Metabolic and Cellular Plasticity During Progression to Castration Resistant Prostate Cancer. Takuma Uo, et al. Front Oncol. 2020;10:580617. PMC7581990, F1

Metabolic reprogramming is involved in malignant transformation of prostatic cells. (A) Normal prostate epithelial cells express zinc transporter ZIP1 facilitating intracellular accumulation of zinc ion, which contributes to inhibition of m-aconitase (ACO2) at mitochondria. This inhibition results in truncation of tricarboxylic acid cycle (TCA) cycle and release of citrate to the extracellular space. Citrate production is supported by increasing the substrate pools for citrate synthase, acetyl-CoA (Ac-CoA) and oxaloacetic acid (OAA) at the mitochondria. OAA is supplied as the result of action of mitochondrial aspartate aminotransferase (GOT2) on L-aspartate. The level of mitochondrial acetyl-CoA is associated with increased expression of pyruvate dehydrogenase E1 component subunit alpha (PDHE1α) of pyruvate dehydrogenase complex (PDH). From bioenergetic point of view, normal prostatic cell is supported by aerobic glycolysis. (B) Marked decrease in zinc levels due to depletion of ZIP1 represents an essential early event in the development of PCa malignancy, which relieves m-aconitase to establish a complete TCA cycle. These metabolic alterations are functionally related to low citrate level and the general low avidity of 18F-FDG in primary PCa. Fatty acids (FA) are incorporated through CD36, followed by CPT1-mediated entry into mitochondria to serve as the substrate for fatty acid oxidation (FAO). L-Glutamine also serves as the precursor of TCA cycle intermediates after conversion into L-glutamate. ATP-citrate lyase (ACLY) cleaves citrate to produce acetyl-CoA to serve as the substrate for fatty acid synthase (FASN). (C) Further malignant transformation promotes glycolysis (through increased expression of glycolytic enzymes). While lipogenic trait is enhanced, multiple combinations of/all energy source pathways are theoretically available at this stage. Therefore, it is important to determine which metabolic pathway dominates for survival of given tumors for the future metabolism-based precision therapy.

Automatic matches of the figure's words to Homo sapiens gene names (unchecked): FASN, ACLY, ZP1, ACD
